Pathway: 2-deoxy-D-ribose 1-phosphate degradation
Organism: Cyanothece sp. (strain PCC 7425 / ATCC 29141)

Class: Carbohydrate degradation

Sub-pathway: D-glyceraldehyde 3-phosphate and acetaldehyde from 2-deoxy-alpha-D-ribose 1-phosphate
Step 2 of 2: Deoxyribose-phosphate aldolase, gene deoC (Cyan7425_0977), UniProt B8HXS4, EC 4.1.2.4
  2-deoxy-D-ribose 5-phosphate = D-glyceraldehyde 3-phosphate + acetaldehyde [RHEA:12821]
  Location: Cytoplasm
  Evidence for the pathway: by sequence model
